Pathway figure: Consequences of hepatic fructose metabolism
Paper: Fructose metabolism, cardiometabolic risk, and the epidemic of coronary artery disease. Peter Mirtschink, et al. Eur Heart J. 2018 Jul 7;39(26):2497-2505. PMC6037111, Figure 2
Text mining of the figure suggests these Homo sapiens genes: ACLY, FAS, LPA

Caption: Consequences of hepatic fructose metabolism. Increased sugar consumption results in increased uptake of fructose, resulting in ATP depletion that may cause increased uric acid production and hyperuricemia leading to arterial hypertension. Fructose is further metabolized to glyceraldehyde 3-phosphate and dihydroxyacetonephosphate inducing triacylglycerol synthesis and DNL, leading to hepatic steatosis, whereas fatty acid oxidation is repressed. Diacylglycerol activates PKCepsilon, resulting in decreased hepatic insulin sensitivity and induction of gluconeogenesis. Fructose produced by the polyol pathway may also be transported back to the blood stream leading to hyperfructosemia. ACC, acetyl-coa carboxylase; ACLY, ATP citrate lyase; CPT1, carnitine-palmitoyltransferase 1; ChREBP, carbohydrate-responsive element-binding protein; DAG, diacylglycerole; FAS, fatty acid synthase; FATP5, fatty acid transport protein 5; GLUT2, glucose transporter 2; GLUT9, glucose transporter 9; LPA, lysophosphatidic acid; NO, nitric oxide; PFK, phosphofructokinase; PA, phosphatidic acid; PKCε, protein kinase C epsilon type; SREBP1, sterol regulatory element binding transcription factor 1; TAG, triacylglycerole; XBP-1, X-box binding protein 1.
